LPAR4
Organism: Homo sapiens
Protein name: Lysophosphatidic acid receptor 4

Ligands in cell-cell communication lists:
LIPH (Lipase member H): listed by Baccin 2019 (via LIANA), CellTalkDB, Cellinker (via LIANA), EMBRACE (via LIANA), HPMR (via LIANA), LIANA consensus, LRdb, NicheNet v1, NicheNet v2, OmniPath ligrecextra, Ramilowski 2015, connectomeDB2020, iTALK; secreted ligand; literature supported; stimulation; PMID 12006486, 12724320
LPA (Apolipoprotein(a)): listed by CellTalkDB, LIANA consensus, NicheNet v2; PMID 25849892
25-Hydroxycholesterol: listed by MEBOCOST; metabolite receptor
AGT (Angiotensinogen): listed by NicheNet v1; predicted
ANXA1 (Annexin A1): listed by NicheNet v1; predicted
APP (Amyloid-beta precursor protein): listed by NicheNet v1; predicted
AVP (Vasopressin-neurophysin 2-copeptin): listed by NicheNet v1; predicted
CCK (Cholecystokinin): listed by NicheNet v1; predicted
EDN1 (Endothelin-1): listed by NicheNet v1; predicted
EDN2 (Endothelin-2): listed by NicheNet v1; predicted
EDN3 (Endothelin-3): listed by NicheNet v1; predicted
ENPP2 (Autotaxin): listed by Pavlicev 2017
F2 (Prothrombin): listed by NicheNet v1; predicted
GAST (Gastrin): listed by NicheNet v1; predicted
GCG (Pro-glucagon): listed by NicheNet v1; predicted
GHRL (Appetite-regulating hormone): listed by NicheNet v1; predicted
GNRH1 (Progonadoliberin-1): listed by NicheNet v1; predicted
GRP (Gastrin-releasing peptide): listed by NicheNet v1; predicted
HCRT (Hypocretin neuropeptide precursor): listed by NicheNet v1; predicted
KISS1 (Metastasis-suppressor KiSS-1): listed by NicheNet v1; predicted
KNG1 (Kininogen-1): listed by NicheNet v1; predicted
LysoPA(18:1(9Z)/0:0): listed by MetaLinksDB; metabolite activation
NMB (Neuromedin-B): listed by NicheNet v1; predicted
NMS (Neuromedin-S): listed by NicheNet v1; predicted
NMU (Neuromedin-U): listed by NicheNet v1; predicted
NPFF (Pro-FMRFamide-related neuropeptide FF): listed by NicheNet v1; predicted
NPS (Neuropeptide S): listed by NicheNet v1; predicted
NTS (Neurotensin/neuromedin N): listed by NicheNet v1; predicted
OXT (Oxytocin-neurophysin 1 proprotein): listed by NicheNet v1; predicted
PMCH (Pro-MCH): listed by NicheNet v1; predicted
PROK1 (Prokineticin-1): listed by NicheNet v1; predicted
PROK2 (Prokineticin-2): listed by NicheNet v1; predicted
QRFP (Orexigenic neuropeptide QRFP): listed by NicheNet v1; predicted
SAA1 (Serum amyloid A-1 protein): listed by NicheNet v1; predicted
TAC1 (Protachykinin-1): listed by NicheNet v1; predicted
TAC3 (Tachykinin-3): listed by NicheNet v1; predicted
TRH (Pro-thyrotropin-releasing hormone): listed by NicheNet v1; predicted
UTS2 (Urotensin-2): listed by NicheNet v1; predicted
UTS2B (Urotensin-2B): listed by NicheNet v1; predicted
XCL1 (Lymphotactin): listed by NicheNet v1; predicted
XCL2 (Cytokine SCM-1 beta): listed by NicheNet v1; predicted